Crown Compounds
Homo sapiens, Comparative Toxicogenomics Database, MeSH D047248

Crown Compounds analog results in decreased activity of protein:
- CA1, CA2 (PMID 29457667)
